A lipid-related gene of Danio rerio (LIPID MAPS Proteome Database).

EC Number: 2.5.1.87
GO function: transferase activity, transferring alkyl or aryl (other than methyl) groups (IEA)
GO process: protein glycosylation (IEA); sprouting angiogenesis (IMP)
GO component: endoplasmic reticulum (IEA); integral component of membrane (IEA)
Domains: Decaprenyl diphosphate synthase-like

This is nus1, nuclear undecaprenyl pyrophosphate synthase 1 homolog (S. cerevisiae) (Danio rerio).